Pathway figure: Crosstalk between the tetrahydrobiopterin (BH4) and kynurenine (KYN) pathways
Paper: Kynurenine and Tetrahydrobiopterin Pathways Crosstalk in Pain Hypersensitivity. Ananda Staats Pires, et al. Front Neurosci. 2020;14:620. PMC7338796, F2
Text mining of the figure suggests these Homo sapiens genes: KYNU, KMO, SPR, DHFR, ACMSD, QPRT

Caption: Crosstalk between the tetrahydrobiopterin (BH4) and kynurenine (KYN) pathways. It is highlighted in red the activation of the two metabolic pathways under inflammation. It is highlighted in green the KYN intermediate xanthurenic acid (XA), which recently was demonstrated to be an inhibitor of sepiapterina reductase (SPR) (). The formation of BH4 (highlighted in orange) by the de novo pathway involves the catalytic activity of GTPCH (guanosine triphosphate cyclohydrolase I), PTPS (followed by 6-pyruvoyl tetrahydropterin synthase) and SPR (sepiapterin reductase). SPR deficiencies may be overcome in target tissues by unspecific reductases of the salvage pathway, including aldoketo and carbonyl reductases (AKR; CR) (; ), which transform 6-pyruvoyl-tetrahydropterin into sepiapterin and BH2 (7,8-dihydrobiopterin), then the final reduction back to BH4 is performed by DHFR (dihydrofolate reductase). The recycling pathway maintains high levels of BH4 in the liver, where it is mainly used to metabolize phenylalanine. After BH4 oxidation, PCD (Pterin 4a-carbinolamine dehydratase) forms qBH2 (quinonoid dihydrobiopterin) to be reduced back to BH4 by DHPR (dihydropteridine reductase). The KYN pathway transforms tryptophan into a series of intermediates with different properties by combining the activity of several enzymes in different cells/tissues. The central intermediate KYN allows the production of XA, which inhibits SPR activity in the BH4 pathway. GTP, guanosine triphosphate; IDO1, indoleamine 2,3-dioxygenase; TDO, tryptophan 2,3-dioxygenase; KYNU, kynureninase; KYNA, kynurenic acid; KATs, kynurenine aminotransferases; KMO, kynurenine 3-monooxygenase; 3-HK, 3-hydroxykynurenine; AA, anthranilic acid; 3-HAA, 3-hydroxyanthranilic acid; 3-HAO, 3-hydroxyanthranilic acid 3,4-dioxygenase; QUIN, quinolinic acid; QPRT, quinolinate phosphoribosyltransferase; NAD+, nicotinamide adenine dinucleotide; ACMSD, 2-amino-3-carboxymuconate-6-semialdehyde decarboxylase; IFN-γ, interferon gamma, TNF-α, tumor necrosis factor alpha; IL-1β, interleukin 1beta; IL-6, interleukin-6; LPS, lipopolysaccharides.
